HX 630
Rattus norvegicus, Comparative Toxicogenomics Database, MeSH C422175

Interactions in context:
- HX 630 promotes the reaction [tamibarotene results in increased activity of SLC1A1 protein] (PMID 19450544)
- HX 630 promotes the reaction [tamibarotene results in increased expression of SLC1A1 protein] (PMID 19450544)
